Reaction: H2O + L-Alanyl-L-tyrosine <-> L-Alanine + L-Tyrosine (SABIO-RK)

Lactococcus lactis subsp. cremoris: Dipeptidases (EC 3.4.13), Q9AH13. Source: Purification and characterisation of a lactococcal aminoacylase (PMID 12682714).
  - L-Alanyl-L-tyrosine + H2O => L-Alanine + L-Tyrosine; rate law Michaelis-Menten; recombinant; pH 7, 30 °C; Vmax 0.001245 ± 0.0001417 mol s^-1 g^-1, concentration(unknown compound) 0.02 mg/ml, Km(L-Alanyl-L-tyrosine) 0.0118 ± 0.0005 M, concentration(L-Alanyl-L-tyrosine) 0.001 to 0.04 M